MNXR114426: monacolin-J-acid:(S)-2-methylbutanoyl-[acp] (S)-2-methylbutanoyltransferase

Reaction: monacolin J carboxylate (MNXM145769) + (S)-2-Methylbutanoyl-[acp] (MNXM164003) = lovastatin carboxylate (MNXM146408) + Acyl-carrier protein (MNXM740694)
Not balanced or not checked.
Compounds:
- monacolin J carboxylate (MNXM145769; chebi:79035), C19H29O5, charge -1, SMILES C[C@H]1C=C2C=C[C@H](C)[C@H](CC[C@@H](O)C[C@@H](O)CC(=O)[O-])[C@H]2[C@@H](O)C1
- (S)-2-Methylbutanoyl-[acp] (MNXM164003; keggC:C21129), C5H9OS*, charge 0, SMILES [*]SC(=O)[C@@H](C)CC
- lovastatin carboxylate (MNXM146408; chebi:79038), C24H37O6, charge -1, SMILES CC[C@H](C)C(=O)O[C@H]1C[C@@H](C)C=C2C=C[C@H](C)[C@H](CC[C@@H](O)C[C@@H](O)CC(=O)[O-])[C@H]21
- Acyl-carrier protein (MNXM740694; keggC:C00229), H4S*, charge 0, SMILES [H]S[*]([H])([H])[H]
EC numbers: 2.3.1.238 (monacolin J acid methylbutanoate transferase)

The same reaction in each source database:
- KEGG R11126 (monacolin-J-acid:(S)-2-methylbutanoyl-[acp] (S)-2-methylbutanoyltransferase): Monacolin J acid + (S)-2-Methylbutanoyl-[acp] <=> Lovastatin acid + Acyl-carrier protein
